Pathway figure: Network was generated using Ingenuity Pathway Analysis (Ingenuity Systems, www.ingenuity.com)
Paper: Next Steps in Cardiovascular Disease Genomic Research – Sequencing, Epigenetics, and Transcriptomics. Renate B. Schnabel, et al. Clin Chem. ;58(1):113-126. PMC3650722, Figure 3
Text mining of the figure suggests these Homo sapiens genes: PDGFD, MRAS, LIPA, APOC3, SORT1

Caption: The network was generated using Ingenuity Pathway Analysis (Ingenuity Systems, www.ingenuity.com). A data set containing 80 genes associated with coronary heart disease in GWAS was uploaded and overlaid onto the molecular networks developed from information contained in the Ingenuity Knowledge Base. Networks of Network Eligible Molecules were then algorithmically generated based on their connectivity. The most significantly enriched network, as shown, is comprised of 36 genes, of which 20 are coronary heart disease genes.
